# Cetraxate
KEGG compound C01564

Properties
* Formula: C17H23NO4
* Exact mass: 305.1627
* Mol weight: 305.37

Reactions
* Cetraxate benzyl ester + H2O <=> Cetraxate + Benzyl alcohol (R03612, EC 3.1.1.70)

Comment
* Same as: D07663

Cross-references
* CAS: 34675-84-8
* PubChem: 4722
* NIKKAJI: J240.324B
